Complex: Crkl-Pik3cd-Pik3r1 complex
Organism: Mus musculus
Source: CORUM 5.0

Subunits:
1. Crkl
2. Pik3cd
3. Pik3r1